RHEA:12669: [pyruvate dehydrogenase (acetyl-transferring)]-phosphatase

Enzyme classification: EC 3.1.3.43, [pyruvate dehydrogenase (acetyl-transferring)]-phosphatase
Equation: O-phospho-L-seryl-[pyruvate dehydrogenase E1 alpha subunit] + H2O = L-seryl-[pyruvate dehydrogenase E1 alpha subunit] + phosphate
Left side:
- O-phospho-L-seryl-[pyruvate dehydrogenase E1 alpha subunit]: GENERIC:13690; reactive part O-phospho-L-serine residue (CHEBI:83421)
- H2O [water]: CHEBI:15377; formula H2O, charge 0; SMILES O
Right side:
- L-seryl-[pyruvate dehydrogenase E1 alpha subunit]: GENERIC:13689; reactive part L-serine residue (CHEBI:29999)
- phosphate [hydrogenphosphate]: CHEBI:43474; formula HO4P, charge -2; SMILES O=P([O-])([O-])O
Reaction SMILES (left to right): *N[C@@H](COP(=O)([O-])[O-])C(*)=O.[H]O[H]>>*N[C@@H](CO)C(*)=O.O=P([O-])([O-])O
Status: approved, chemically balanced.
Gene Ontology function: GO:0004741 [pyruvate dehydrogenase (acetyl-transferring)]-phosphatase activity
Cross-references: MetaCyc 3.1.3.43-RXN; KEGG R03450
Specific form of: O-phospho-L-seryl-[protein] + H2O = L-seryl-[protein] + phosphate (RHEA:20629)

Enzymes curated in Swiss-Prot (10 proteins, 6 organisms):
- Bos taurus (Bovine): PDP1, [Pyruvate dehydrogenase [acetyl-transferring]]-phosphatase 1, mitochondrial (P35816; physiological direction left-to-right; experimental; PMID:15554715, PMID:8396421, PMID:4339797)
- Homo sapiens (Human): PDP1, [Pyruvate dehydrogenase [acetyl-transferring]]-phosphatase 1, mitochondrial (Q9P0J1; physiological direction left-to-right; experimental; PMID:15554715, PMID:15855260); PDP2, [Pyruvate dehydrogenase [acetyl-transferring]]-phosphatase 2, mitochondrial (Q9P2J9; physiological direction left-to-right; by similarity)
- Rattus norvegicus (Rat): Pdp1, [Pyruvate dehydrogenase [acetyl-transferring]]-phosphatase 1, mitochondrial (O88483; physiological direction left-to-right; experimental; PMID:15210124, PMID:9651365); Pdp2, [Pyruvate dehydrogenase [acetyl-transferring]]-phosphatase 2, mitochondrial (O88484; physiological direction left-to-right; experimental; PMID:14644048, PMID:9651365)
- Saccharomyces cerevisiae (strain ATCC 204508 / S288c) (Baker's yeast): PTC6, [Pyruvate dehydrogenase [acetyl-transferring]]-phosphatase 2, mitochondrial (P25646; experimental; PMID:18180296); PTC5, [Pyruvate dehydrogenase [acetyl-transferring]]-phosphatase 1, mitochondrial (Q12511; physiological direction left-to-right; curator inference; PMID:18180296)
- Mus musculus (Mouse): Pdp1, [Pyruvate dehydrogenase [acetyl-transferring]]-phosphatase 1, mitochondrial (Q3UV70; physiological direction left-to-right; by similarity); Pdp2, [Pyruvate dehydrogenase [acetyl-transferring]]-phosphatase 2, mitochondrial (Q504M2; physiological direction left-to-right; by similarity)
- Pongo abelii (Sumatran orangutan) (Pongo pygmaeus abelii): PDP1, [Pyruvate dehydrogenase [acetyl-transferring]]-phosphatase 1, mitochondrial (Q5RA52; physiological direction left-to-right; by similarity)

Literature: PMID:18180296, PMID:3004826, PMID:4401694
